Phosphopantetheine adenylyltransferase (coaD, PA0363); also called Dephospho-CoA pyrophosphorylase, Pantetheine-phosphate adenylyltransferase, PPAT

Organism: Pseudomonas aeruginosa PAO1
Location: Cytoplasm
General function: Involved in catalytic activity
Specific function: Reversibly transfers an adenylyl group from ATP to 4'- phosphopantetheine, yielding dephospho-CoA (dPCoA) and pyrophosphate

Metabolites:
3'-dephospho-CoA; 4'-phosphopantetheine; Adenosine triphosphate; Dephospho-CoA; Hydrogen ion; Pantetheine 4'-phosphate; pantotheine 4'-phosphate; Pyrophosphate

Gene Ontology:
Function: adenylyltransferase activity; catalytic activity; nucleotidyltransferase activity; pantetheine-phosphate adenylyltransferase activity; transferase activity; transferase activity, transferring phosphorus-containing groups
Process: biosynthetic process; cellular metabolic process; coenzyme A biosynthetic process; coenzyme biosynthetic process; coenzyme metabolic process; cofactor metabolic process; metabolic process